A glycan

Properties
* Mass: 1914.7 (Asn)
* Composition: (Glc)2 (GlcNAc)4 (Man)3 (Neu5Ac)1 (Asn)1

The glycan described above: (Glc)2 (GlcNAc)4 (Man)3 (Neu5Ac)1 (Asn)1
KEGG glycan G03954

Cross-references
* CCSD
* GlyTouCan: G93899AU
* JCGGDB: JCGG-STR007587
